Possible Homo sapiens genes, matched automatically to the figure's text: CRK, ABI1, ABI2

Caption: An overview of proven and hypothetical oxidative stress signaling pathways, where PP2A is involved. Red: Pathway 1; green: Pathway 2; Blue: Pathway 3. Clear lines/arrows show pathways that are already elucidated, while dashed lines/arrows show pathways for which some evidence exists, but further research is needed for clarification. The central player of these players is RBOH: the pathway of its expression and activation is controlled at multiple steps of Pathway 3 and it is also crucial for the production of apoplastic ROS, that will then re-enter Pathway 1 that is also controlled by PP2A. There is poor information on the regulation of Pathway 2 by PP2A. CPR5 is a phosphoregulated protein involved in SA signaling. CPK5 and ERK are Ca2+ activated protein kinases. OST1 (OPEN STOMATA 1) is a protein kinase involved in the activation of RBOH. OXI1 is a Ser/thr kinase and RLK/CRK is a large family of receptor-like kinases. PYR/RCAR is the ABA receptor and ABI1 and ABI2 are the PP2Cs inactivated by ABA.
Paper: The Role of Serine-Threonine Protein Phosphatase PP2A in Plant Oxidative Stress Signaling—Facts and Hypotheses. Csaba Máthé, et al. Int J Mol Sci. 2019 Jun;20(12):3028. PMC6628354, F2
Pathway figure: An overview of proven and hypothetical oxidative stress signaling pathways, where PP2A is involved
